RHEA:70551: 3-O-(N-acetyl-beta-D-glucosaminyl-(1->3)-alpha-L-fucosyl)-L-threonyl-[EGF-like domain protein] + UDP-alpha-D-galactose = 3-O-(beta-D-Gal-(1->4)-beta-D-GlcNAc-(1->3)-alpha-L-Fuc)-L-threonyl-[EGF-like domain protein] + UDP + H(+)

Left side:
- 3-O-(N-acetyl-beta-D-glucosaminyl-(1->3)-alpha-L-fucosyl)-L-threonyl-[EGF-like domain protein]: GENERIC:17922; reactive part 3-O-(N-acetyl-beta-D-glucosaminyl-(1->3)-alpha-L-fucosyl)-L-threonyl residue (CHEBI:189634)
- UDP-alpha-D-galactose [UDP-α-D-galactose(2−)]: CHEBI:66914; formula C15H22N2O17P2, charge -2; SMILES O=c1ccn([C@@H]2O[C@H](COP(=O)([O-])OP(=O)([O-])O[C@H]3O[C@H](CO)[C@H](O)[C@H](O)[C@H]3O)[C@@H](O)[C@H]2O)c(=O)[nH]1
Right side:
- 3-O-(beta-D-Gal-(1->4)-beta-D-GlcNAc-(1->3)-alpha-L-Fuc)-L-threonyl-[EGF-like domain protein]: GENERIC:17924; reactive part beta-D-Gal-(1->4)-beta-D-GlcNAc-(1->3)-alpha-L-Fuc-L-threonine residue (CHEBI:189638)
- UDP [UDP(3−)]: CHEBI:58223; formula C9H11N2O12P2, charge -3; SMILES O=c1ccn([C@@H]2O[C@H](COP(=O)([O-])OP(=O)([O-])[O-])[C@@H](O)[C@H]2O)c(=O)[nH]1
- H(+) [hydron]: CHEBI:15378; formula H, charge 1; SMILES [H+]
Reaction SMILES (left to right): *N[C@H](C(*)=O)[C@@H](C)O[C@@H]1O[C@@H](C)[C@@H](O)[C@@H](O[C@@H]2O[C@H](CO)[C@@H](O)[C@H](O)[C@H]2NC(C)=O)[C@@H]1O.O=C1C=CN([C@@H]2O[C@H](COP(=O)([O-])OP(=O)([O-])O[C@H]3O[C@H](CO)[C@H](O)[C@H](O)[C@H]3O)[C@@H](O)[C@H]2O)C(=O)N1>>*N[C@H](C(*)=O)[C@@H](C)O[C@@H]1O[C@@H](C)[C@@H](O)[C@@H](O[C@@H]2O[C@H](CO)[C@@H](O[C@@H]3O[C@H](CO)[C@H](O)[C@H](O)[C@H]3O)[C@H](O)[C@H]2NC(C)=O)[C@@H]1O.O=C1C=CN([C@@H]2O[C@H](COP(=O)([O-])OP(=O)([O-])[O-])[C@@H](O)[C@H]2O)C(=O)N1.[H+]
Status: approved, chemically balanced.
Cross-references: KEGG R09299

Literature: PMID:11707585
